Organism: Lactobacillus acidophilus (strain ATCC 700396 / NCK56 / N2 / NCFM)

Sub-pathway: sn-glycerol 3-phosphate from glycerol
Step 1 of 1: Glycerol kinase, gene glpK (LBA1878), UniProt Q5FHZ6, EC 2.7.1.30
  glycerol + ATP = sn-glycerol 3-phosphate + ADP + H(+) [RHEA:21644]
  Regulation: Activated by phosphorylation and inhibited by fructose 1,6-bisphosphate (FBP).
  Evidence for the pathway: by sequence model

Pathway: glycerol degradation via glycerol kinase pathway (polyol metabolism) in Lactobacillus acidophilus (strain ATCC 700396 / NCK56 / N2 / NCFM).
